Dexamethasone phenylpropionate
KEGG drug D07801
Also called: Dexafort [veterinary] (TN)

Properties:
Formula: C31H37FO6
Exact mass: 524.2574
Mol weight: 524.62

Efficacy:
Anti-inflammatory, Glucocorticoid receptor agonist

Targets:
NR3C1 (GR)

Pathways of the targets:
Neuroactive ligand-receptor interaction (hsa04080)

Metabolism:
Enzyme: CYP3A4

Interactions:
CYP induction: CYP3A4

Class:
Anti-inflammatory
DG01955  Corticosteroid
DG02068  Glucocorticoid
Metabolizing enzyme substrate
DG01633  CYP3A/CYP3A4 substrate
DG02913  CYP3A4 substrate
Metabolizing enzyme inducer
DG02853  CYP3A/CYP3A4 inducer
DG01635  CYP3A4 inducer

Classification:
Anatomical Therapeutic Chemical (ATC) classification > A ALIMENTARY TRACT AND METABOLISM > A01 STOMATOLOGICAL PREPARATIONS > A01A STOMATOLOGICAL PREPARATIONS > A01AC Corticosteroids for local oral treatment > A01AC02 Dexamethasone
Anatomical Therapeutic Chemical (ATC) classification > C CARDIOVASCULAR SYSTEM > C05 VASOPROTECTIVES > C05A AGENTS FOR TREATMENT OF HEMORRHOIDS AND ANAL FISSURES FOR TOPICAL USE > C05AA Corticosteroids > C05AA09 Dexamethasone
Anatomical Therapeutic Chemical (ATC) classification > D DERMATOLOGICALS > D07 CORTICOSTEROIDS, DERMATOLOGICAL PREPARATIONS > D07A CORTICOSTEROIDS, PLAIN > D07AB Corticosteroids, moderately potent (group II) > D07AB19 Dexamethasone
Anatomical Therapeutic Chemical (ATC) classification > D DERMATOLOGICALS > D07 CORTICOSTEROIDS, DERMATOLOGICAL PREPARATIONS > D07X CORTICOSTEROIDS, OTHER COMBINATIONS > D07XB Corticosteroids, moderately potent, other combinations > D07XB05 Dexamethasone
Anatomical Therapeutic Chemical (ATC) classification > D DERMATOLOGICALS > D10 ANTI-ACNE PREPARATIONS > D10A ANTI-ACNE PREPARATIONS FOR TOPICAL USE > D10AA Corticosteroids, combinations for treatment of acne > D10AA03 Dexamethasone
Anatomical Therapeutic Chemical (ATC) classification > H SYSTEMIC HORMONAL PREPARATIONS, EXCL. SEX HORMONES AND INSULINS > H02 CORTICOSTEROIDS FOR SYSTEMIC USE > H02A CORTICOSTEROIDS FOR SYSTEMIC USE, PLAIN > H02AB Glucocorticoids > H02AB02 Dexamethasone
Anatomical Therapeutic Chemical (ATC) classification > R RESPIRATORY SYSTEM > R01 NASAL PREPARATIONS > R01A DECONGESTANTS AND OTHER NASAL PREPARATIONS FOR TOPICAL USE > R01AD Corticosteroids > R01AD03 Dexamethasone
Anatomical Therapeutic Chemical (ATC) classification > S SENSORY ORGANS > S01 OPHTHALMOLOGICALS > S01B ANTIINFLAMMATORY AGENTS > S01BA Corticosteroids, plain > S01BA01 Dexamethasone
Anatomical Therapeutic Chemical (ATC) classification > S SENSORY ORGANS > S01 OPHTHALMOLOGICALS > S01C ANTIINFLAMMATORY AGENTS AND ANTIINFECTIVES IN COMBINATION > S01CB Corticosteroids/antiinfectives/mydriatics in combination > S01CB01 Dexamethasone
Anatomical Therapeutic Chemical (ATC) classification > S SENSORY ORGANS > S02 OTOLOGICALS > S02B CORTICOSTEROIDS > S02BA Corticosteroids > S02BA06 Dexamethasone
Anatomical Therapeutic Chemical (ATC) classification > S SENSORY ORGANS > S03 OPHTHALMOLOGICAL AND OTOLOGICAL PREPARATIONS > S03B CORTICOSTEROIDS > S03BA Corticosteroids > S03BA01 Dexamethasone
Drug groups > Anti-inflammatory > DG01955  Corticosteroid > DG02068  Glucocorticoid > DG00011  Dexamethasone
Drug groups > Metabolizing enzyme substrate > DG01633  CYP3A/CYP3A4 substrate > DG02913  CYP3A4 substrate > DG00011  Dexamethasone
Drug groups > Metabolizing enzyme inducer > DG02853  CYP3A/CYP3A4 inducer > DG01635  CYP3A4 inducer > DG00011  Dexamethasone
Target-based classification of drugs > Nuclear receptors > Estrogen like receptors > 3-Ketosteroid receptor > NR3C1 (GR)
Drug metabolizing enzymes and transporters [br08309.html] > Drug metabolizing enzymes

Comment:
ATC code: A01AC02 C05AA09 D07AB19 D07XB05 D10AA03 H02AB02 R01AD03 S01BA01 S01CB01 S02BA06 S03BA01
Chemical structure group: DG00011
Product (DG00011): D00292<JP/US> D00975<JP/US> D01510<JP> D01615<JP> D01632<JP> D01948<JP> D07073<JP>

Cross-references:
CAS: 1879-72-7
PubChem: 96024498
ChEBI: 177475
LigandBox: D07801
J-GLOBAL: J199.699A
